Pathway figure: Notch and the Regulation of Osteoclast Differentiation and Function
Paper: Notch and the Regulation of Osteoclast Differentiation and Function. Jungeun Yu, et al. Bone. ;138:115474-115474. PMC7423683, F4
Text mining of the figure suggests these Homo sapiens genes: NOTCH1, NOTCH3, NOTCH2, IL1B, HES1

Caption: Notch signaling and osteoclastogenesis. NOTCH1 inhibits osteoclastogenesis through the RBPJκ canonical pathway and by enhancing OPG levels and Wnt signaling in osteoblasts and osteocytes. NOTCH2 induces osteoclastogenesis through NF-κB and HES1-dependent mechanisms and by increasing RANKL in osteoblasts. NOTCH3 promotes osteoclastogenesis by enhancing RANKL levels in osteoblasts and osteocytes. NOTCH1, NOTCH2 and NOTCH3 act on the cells of the immune system during inflammation leading to the induction of pro-inflammatory and osteoclastogenic cytokines that can promote osteoclast differentiation and function either directly on osteoclasts or indirectly through the release of RANKL by osteoblasts.
